Organism: Saccharomyces cerevisiae S288C
Location: Cytoplasm
General function: Involved in oxidoreductase activity, acting on the CH-OH group of donors, NAD or NADP as acceptor
Specific function: Formate + NAD(+) = CO(2) + NADH

## Metabolites
NAD; NADH; Formic acid; NAD(+); Carbon dioxide

## Gene Ontology
Function: catalytic activity; binding; oxidoreductase activity; cofactor binding; oxidoreductase activity, acting on CH-OH group of donors; oxidoreductase activity, acting on the CH-OH group of donors, NAD or NADP as acceptor
Process: metabolic process

## References
PMID 9169875, PMID 11921099

Protein: Putative formate dehydrogenase 2 (FDH2, YPL275W, UniProt P0CF35); also called NAD-dependent formate dehydrogenase 2